O-(N-acetyl-beta-D-glucosaminyl)-L-serine residue (Homo sapiens): relations recorded in HumanCyc
Pathway Commons derived these pairs by rule from the database's reactions. Any PMIDs belong to those reactions, and may not test the pair.

O-(N-acetyl-beta-D-glucosaminyl)-L-serine residue is produced from Protein serine; UDP-N-acetyl-alpha-D-glucosamine(2-).
O-(N-acetyl-beta-D-glucosaminyl)-L-serine residue is used to produce N-acetyl-D-glucosamine; Protein serine.